Possible Homo sapiens genes, matched automatically to the figure's text: CS, C2, CAD

Caption: Pathways enriched for ODO1 ChIP‐seq binding. (a) Gene loci encoding enzymes contributing to phenylalanine biosynthesis and phenylpropanoid pathways leading to production of volatiles (emitted FVBPs in red text). Squares represent individual loci for a gene encoding a protein that is active in a particular pathway or that catalyzes the conversion of depicted metabolites, with red squares representing ODO1‐bound loci. (b) Hypergeometric p value for enrichment of ODO1‐bound genes among those belonging to FVBP and phenylpropanoid pathways in petunia (Patrick et al., ). Genes were assigned to the shikimate/phenylalanine pathways, the general phenylpropanoid reactions (PAL, C4H, and 4CL genes), the volatile benzenoid and phenylpropanoid branches (C6‐C1 and C6‐C2), and monolignol/eugenol branch (C6‐C3). Abbreviations: 4CL, 4‐coumaryl‐CoA ligase; ADT, arogenate dehydratase; BALDH, benzaldehyde dehydrogenase; BPBT, benzoyl‐CoA:benzylalcohol/phenylethanol benzoyltransferase; BSMT, benzoic acid/salicylic acid carboxyl methyltransferase; C3H, coumarate 3‐hydroxylase; C4H, cinnamate 4‐hydroxylase; CAD, cinnamyl alcohol dehydrogenase; CCoAOMT, caffeoyl‐CoA O‐methyltransferase; CCR, cinnamoyl‐CoA reductase; CFAT, coniferyl alcohol acetyltransferase; CHD, cinnamoyl‐CoA hydratase‐dehydrogenase; CM, chorismate mutase; CNL, cinnamoyl‐CoA ligase; CS, chorismate synthase; CSE, caffeoyl shikimate esterase; DAHPS, 3‐deoxy‐D‐arabino‐heptulosonate 7‐phosphate synthase; DHD‐SDH, 3‐dehydroquinate dehydratase and shikimate dehydrogenase; DHQS, 3‐dehydroquinate synthase; EGS, eugenol synthase; EPSPS, 5‐enolpyruvylshikimate 3‐phosphate; HCT, hydroxycinnamoyl‐CoA:shikimate/quinate hydroxycinnamoyl transferase; IGS, isoeugenol synthase; KAT, 3‐ketoacyl‐CoA thiolase; PAAS, phenylacetaldehyde synthase; ODO1, ODORANT1; PAL, phenylalanine ammonia lyase; PPA‐AT, prephenate aminotransferase; PPY‐AT, phenylpyruvate aminotransferase; SK, shikimate kinase.
Paper: ODORANT1 targets multiple metabolic networks in petunia flowers. Maaike R. Boersma, et al. Plant J. 2022 Mar;109(5):1134-1151. PMC9306810, F3
Pathway figure: ODORANT1 targets multiple metabolic networks in petunia flowers
